Decylubiquinone (cpd11178) in ModelSEED biochemistry

formula C19H30O4, charge 0, mass 322.0; SMILES CCCCCCCC=CCc1c(C)c(O)c(OC)c(OC)c1O; InChIKey XESBRJJIZJUKID-UHFFFAOYSA-N

Synonyms: 2,3-Dimethoxy-5-methyl-6-decyl-1,4-benzoquinone; 2,3-Dmdb; 2-decyl-5,6-dimethoxy-3-methyl-1,4-benzoquinone; 6-Decylubiquinone; 6-decylubiquinone; DBQ; Decyl-ubiquinone; decylbenzylquinone

KEGG C15494; MetaCyc CPD-7248; ChEBI 52020

Formed in:
- H2O2 + Decylubiquinol => 2 H2O + Decylubiquinone (rxn41132)
Consumed in:
- 2 H2S2O3 + Decylubiquinone <=> Tetrathionate + Decylubiquinol (rxn04961, EC 1.8.5.2)
- NADPH + H+ + Decylubiquinone => NADP + Decylubiquinol (rxn36828, EC 1.6.5.2)
- NADH + H+ + Decylubiquinone => NAD + Decylubiquinol (rxn36829, EC 1.6.5.2)
- NADPH + Decylubiquinone => NADP + 3 H+ + ubiquinol-2 (rxn36830, EC 1.6.5.2)
- NADH + Decylubiquinone => NAD + 3 H+ + ubiquinol-2 (rxn36831, EC 1.6.5.2)